IPO5 (Homo sapiens): relations recorded in Comparative Toxicogenomics Database
Pathway Commons computed the links between genes from records about chemicals. Many just mean that two genes share a chemical or a treatment in the cited papers.

IPO5 has its expression controlled by NOG [PMID 27188386].
IPO5 has its state changed by AQP7 [PMID 11972053, 32406909]; AQP9 [PMID 11972053, 19341753, 32406909]; AS3MT [PMID 28537708, 32406909]; CTSL [PMID 23968587, 32406909]; FLOT1 [PMID 22669515, 25895662]; FLOT2 [PMID 22669515, 25895662]; GSTO1 [PMID 16930657, 32406909]; OGA; PNP [PMID 12928150, 19248796, 32406909]; SLCO1B1 [PMID 16479312, 32406909].
IPO5 is affected by (-)-demecolcine [PMID 23649840]; 2,3,7,8-tetrachlorodibenzodioxine [PMID 21215274, 21632981]; 2-amino-14,16-dimethyloctadecan-3-ol [PMID 32044396]; 4,4'-sulfonyldiphenol [PMID 34186270]; Aflatoxin B2 alpha [PMID 30157460]; Bisphenol B [PMID 34186270]; FR900359 [PMID 37730182]; Vincristine [PMID 23649840]; acrolein [PMID 32699268]; all-trans-retinoic acid [PMID 15498508, 21934132, 33167477]; alpha-pinene [PMID 32699268]; antimycin A [PMID 33512557]; aristolochic acid A [PMID 33212167]; arsenite(3-) [PMID 32406909]; atrazine [PMID 22378314]; benzo[a]pyrene [PMID 27901495]; benzo[a]pyrene diol epoxide I [PMID 26238291]; bisphenol A [PMID 37567409]; bisphenol F [PMID 34186270]; calcitriol [PMID 16847355]; carbamazepine [PMID 25979313]; cobalt dichloride [PMID 19320972]; coumarin [PMID 35688186]; deguelin [PMID 33512557]; dicrotophos [PMID 28302478].
IPO5 is affected by dorsomorphin [PMID 27188386]; doxorubicin [PMID 29803840]; enzyme inhibitor [PMID 23301498]; fenpyroximate [PMID 33512557]; formaldehyde [PMID 23649840]; fulvestrant [PMID 31601247]; hydrogen peroxide [PMID 20044591]; indometacin [PMID 16984733]; ivermectin [PMID 32959892]; ketoconazole [PMID 36621641]; methyl methanesulfonate [PMID 23649840]; methylmercury chloride [PMID 28001369]; ozone [PMID 32699268]; paracetamol [PMID 21420995]; phenylmercury acetate [PMID 26272509, 27188386]; picoxystrobin [PMID 33512557]; ribonucleotide; silicon dioxide [PMID 25895662]; sunitinib [PMID 31533062]; tamibarotene [PMID 15498508]; tebufenpyrad [PMID 33512557]; thifluzamide [PMID 33512557]; trichostatin A [PMID 24935251, 26272509, 27188386]; valproic acid [PMID 23179753, 24383497, 24935251, 26272509, 27188386, 28001369 and 1 more]; volatile organic compound [PMID 32699268].
IPO5 is in a complex with G3BP1.